Caption: Nucleoside salvage pathway for the production of 2′-deoxynucleoside triphosphates. Scavenged 2′-deoxynucleosides are imported by designated membrane transporter proteins and serve as substrate for dNK. Alternatively, cleavage of the nucleobase by phosphorylase feds into other pyrimidine and purine metabolism pathways. Separately, thymidylate synthase and ribonucleotide reductase catalyze the final reactions of the nucleotide de novo pathways, producing TMP and dNDPs which are converted to their triphosphates by dNMPK and NDPK. dNK = 2′-deoxynucleoside kinase, dNMPK = 2′-deoxynucleoside monophosphate kinase, NDPK = nucleoside diphosphate kinase
Paper: Engineering Kinases to Phosphorylate Nucleoside Analogs for Antiviral and Cancer Therapy. Stefan Lutz, et al. Chimia (Aarau). ;63(11):737-744. PMC2839369, F2
Pathway figure: Nucleoside salvage pathway for the production of 2′-deoxynucleoside triphosphates
